# Primary hypomagnesemia (disorder)
Organism: Homo sapiens
Source: DisGeNet, disease

Members (2):
CLDN16, FXYD2